Pathway: lipoprotein biosynthesis (diacylglyceryl transfer)
Organism: Francisella tularensis subsp. holarctica (strain LVS)

Class: Protein modification

Member: Phosphatidylglycerol--prolipoprotein diacylglyceryl transferase, gene lgt (FTL_0716), UniProt Q2A485, EC 2.5.1.145
  L-cysteinyl-[prolipoprotein] + a 1,2-diacyl-sn-glycero-3-phospho-(1'-sn-glycerol) = an S-1,2-diacyl-sn-glyceryl-L-cysteinyl-[prolipoprotein] + sn-glycerol 1-phosphate + H(+) [RHEA:56712]
  Location: Cell inner membrane; Multi-pass membrane protein
  Function: Catalyzes the transfer of the diacylglyceryl group from phosphatidylglycerol to the sulfhydryl group of the N-terminal cysteine of a prolipoprotein, the first step in the formation of mature lipoproteins.
  Evidence for the pathway: by sequence model
